Pathway figure: The prostate cancer pathway
Paper: Powerful quantifiers for cancer transcriptomics. Dumitru Andrei Iacobas. World J Clin Oncol. 2020 Sep 24;11(9):679-704. PMC7522543, F6
Automatic matches of the figure's words to Homo sapiens gene names (unchecked): CDKN1B, RB1, CCNE2, E2F1, NKX3-1, E2F2, TMPRSS2, ERG, TF, E2F3, PLAU, PLAT, MMP9, ZEB1, PTEN, EGFR, ERBB2, FGFR1, BAD, PDGFA, PI3, FGFR2, FOXO1, PDGFB, PDGFC, ATF4, PDGFD, PDGFRA, CREB1, TGFA, PDGFRB, MDM2, CREB3, AKT2, GRB2, CREB3L1, EP300, GSK3B, AKT3, CCND1, CTNNB1, CHUK, TCF7, SOS2, NFKBIA, ARAF, IKBKB, MAP2K1, BRAF, MAP2K2, SRD5A2, TCF7L1, HRAS, IKBKG, NFKB1, TCF7L2, BCL2, KRAS, RELA, MTOR, AR, KLK3, HSP90AA1, HSP90AB1, HSP90B1, CCNE1, CASP9, PIK3CA, PIK3CB, ETV5, PIK3CD, CDKN1A, CREBBP, CREB3L2, SOS1

Caption: Regulation of the prostate cancer pathway. A: Patient 1; B: Patient 2. Note the different regulations of the pathways although the two patients have the same Gleason score.
